Compound: 14,15-Epoxyemindole SB
KEGG compound C20529

Properties
- Formula: C28H39NO2
- Exact mass: 421.2981
- Mol weight: 421.61

Reactions
- Emindole SB + Oxygen + NADPH + H+ <=> 14,15-Epoxyemindole SB + NADP+ + H2O (R10351, EC 1.14.13.-)
- 14,15-Epoxyemindole SB <=> Paspaline (R10353)

Pathways
- Indole diterpene alkaloid biosynthesis (map00403)
- Metabolic pathways (map01100)
- Biosynthesis of secondary metabolites (map01110)

Modules
- Paspaline biosynthesis, geranylgeranyl-PP + indoleglycerol phosphate => paspaline (M00661)

Cross-references
- PubChem: 172232275
- ChEBI: 192684
